Pathway: coenzyme A biosynthesis
Organism: Vibrio cholerae serotype O1 (strain ATCC 39315 / El Tor Inaba N16961)

Class: Cofactor biosynthesis

Sub-pathway: CoA from (R)-pantothenate
Step 1 of 5: Pantothenate kinase, gene coaA (VC_0320), UniProt Q9KV38, EC 2.7.1.33
  (R)-pantothenate + ATP = (R)-4'-phosphopantothenate + ADP + H(+) [RHEA:16373]
  Location: Cytoplasm
Step 2 of 5: Coenzyme A biosynthesis bifunctional protein CoaBC, gene coaBC (VC_0215), UniProt Q9KVD1, EC 4.1.1.36, 6.3.2.5
  N-[(R)-4-phosphopantothenoyl]-L-cysteine + H(+) = (R)-4'-phosphopantetheine + CO2 [RHEA:16793]
  (R)-4'-phosphopantothenate + L-cysteine + CTP = N-[(R)-4-phosphopantothenoyl]-L-cysteine + CMP + diphosphate + H(+) [RHEA:19397]
  Cofactors: Mg(2+), FMN
  Evidence for the pathway: by sequence model
Step 3 of 5: Coenzyme A biosynthesis bifunctional protein CoaBC, gene coaBC (VC_0215), UniProt Q9KVD1, EC 4.1.1.36, 6.3.2.5
  N-[(R)-4-phosphopantothenoyl]-L-cysteine + H(+) = (R)-4'-phosphopantetheine + CO2 [RHEA:16793]
  (R)-4'-phosphopantothenate + L-cysteine + CTP = N-[(R)-4-phosphopantothenoyl]-L-cysteine + CMP + diphosphate + H(+) [RHEA:19397]
  Cofactors: Mg(2+), FMN
  Evidence for the pathway: by sequence model
Step 4 of 5: Phosphopantetheine adenylyltransferase, gene coaD (VC_0222), UniProt Q9KVC4, EC 2.7.7.3
  (R)-4'-phosphopantetheine + ATP + H(+) = 3'-dephospho-CoA + diphosphate [RHEA:19801]
  Cofactors: Mg(2+)
  Location: Cytoplasm
  Function: Reversibly transfers an adenylyl group from ATP to 4'-phosphopantetheine, yielding dephospho-CoA (dPCoA) and pyrophosphate.
  Evidence for the pathway: by sequence model
Step 5 of 5: Dephospho-CoA kinase, gene coaE (VC_2427), UniProt Q9KPE3, EC 2.7.1.24
  3'-dephospho-CoA + ATP = ADP + CoA + H(+) [RHEA:18245]
  Location: Cytoplasm
  Evidence for the pathway: by sequence model
